Target: CEP55
Organism: Homo sapiens
Identifier: Q53EZ4
Protein name: Centrosomal protein of 55 kDa

Regulation collected from pathway and interaction resources:
1. CDK1 (Cyclin-dependent kinase 1) inhibits CEP55 [ELM, HPRD, HPRD-phos, PhosphoPoint, PhosphoSite, REACH, SIGNOR, Sparser, dbPTM, iPTMnet, phosphoELM; PMID 16198290, 16964243, 18452278, 18669648, 18691976, 18767875, 19413330, 19415658, 19664994, 19691289, 20068231, 17081983, 29743530, 31605944]
2. MAPK1 (Mitogen-activated protein kinase 1) inhibits (majority of sources) or activates CEP55 [HPRD, HPRD-phos, PhosphoPoint, PhosphoSite, REACH, SIGNOR, Sparser, Wang, dbPTM, iPTMnet, phosphoELM; PMID 16198290, 16964243, 18452278, 18669648, 18691976, 18767875, 19413330, 19415658, 19664994, 19691289, 20068231, 17081983, 29743530, 31605944]
3. PLK1 (Serine/threonine-protein kinase PLK1) activates CEP55 [HPRD, HPRD-phos, PhosphoPoint, PhosphoSite, REACH, RLIMS-P, SIGNOR, Sparser, dbPTM, iPTMnet, phosphoELM; PMID 16198290, 16964243, 18669648, 19413330, 19664994, 19691289, 20068231, 17081983, 21079244, 27127172, 29743530]
4. ESR1 (Estrogen receptor) regulates transcription of CEP55 [HTRIdb; PMID 18414489]
5. TP53 (Cellular tumor antigen p53) represses transcription of CEP55 [ExTRI, NTNU.Curated; PMID 22184120]
6. TSG101 (Tumor susceptibility gene 101 protein) represses transcription of CEP55 [TRRUST; PMID 18948538]
7. Phosphorylation at Ser425 by CDK1 [HPRD, KEA, PhosphoSite, REACH, SIGNOR, Sparser, dbPTM, phosphoELM; PMID 16198290, 16964243, 18669648, 18691976, 19413330, 19415658, 20068231, 17081983, 29743530, 31605944]; MAPK1 [HPRD, KEA, PhosphoSite, REACH, SIGNOR, Sparser, dbPTM, phosphoELM; PMID 16198290, 16964243, 18669648, 18691976, 19413330, 19415658, 20068231, 17081983, 29743530, 31605944]
8. Phosphorylation at Ser428 by CDK1 [HPRD, KEA, PhosphoSite, REACH, SIGNOR, Sparser, dbPTM, phosphoELM; PMID 16198290, 18452278, 18669648, 18691976, 18767875, 19413330, 19415658, 19664994, 19691289, 20068231, 17081983, 29743530, 31605944]; MAPK1 [HPRD, KEA, PhosphoSite, REACH, SIGNOR, Sparser, dbPTM, phosphoELM; PMID 16198290, 18452278, 18669648, 18691976, 18767875, 19413330, 19415658, 19664994, 19691289, 20068231, 17081983, 29743530, 31605944]
9. Phosphorylation at Ser436 by PLK1 [HPRD, KEA, PhosphoSite, REACH, RLIMS-P, SIGNOR, Sparser, dbPTM, phosphoELM; PMID 16198290, 16964243, 18669648, 19413330, 19664994, 19691289, 20068231, 17081983, 21079244, 27127172, 29743530]
10. Binding partners, no direction known: AIRIM [HuRI, IntAct; PMID 25416956, 32296183]; ANXA11 [HINT, HuRI, InnateDB, IntAct; PMID 25910212, 25416956, 31515488, 32296183]; ARHGEF15 [HINT, HuRI, IntAct; PMID 26871637, 25416956, 32296183]; CCHCR1 [HuRI, IntAct; PMID 25416956, 32296183]; CDC45 [HuRI, IntAct; PMID 25416956, 31515488, 32296183]; CEP55 [HINT, IntAct, Lit-BM-17; PMID 17853893, 18948538, 26392564, 31605944, 25416956, 31515488, 17556548]; FAM90A1 [HuRI, IntAct; PMID 25416956, 32296183]; HGS [HINT, HPRD, HuRI, IntAct, SPIKE; PMID 17853893, 32296183]; MFAP1 [HuRI, IntAct; PMID 25416956, 32296183]; MORF4L2 [HuRI, IntAct; PMID 25416956, 32296183]; NTAQ1 [HuRI, IntAct; PMID 27107012, 32296183]; PCNT [BioGRID, HPRD; PMID 16198290]; PDCD6IP [ELM, HINT, HPRD, IntAct, LMPID, Lit-BM-17, SPIKE; PMID 17853893, 18948538, 20176808, 17556548, 18940611, 26392564, 35271311, 25416956, 31515488, 37100772]; PEF1 [HuRI, IntAct; PMID 25416956, 32296183]; PLEKHG6 [HuRI, IntAct; PMID 25416956, 31515488, 32296183]; POLM [HuRI, IntAct; PMID 25416956, 32296183]; POM121 [HPRD, SPIKE; PMID 16189514, 16713569]; RBM17 [HuRI, IntAct; PMID 25416956, 31515488, 32296183]; RBM22 [HINT, HuRI, IntAct; PMID 34133714, 25416956, 32296183]; SDCBP [HuRI, IntAct; PMID 25416956, 32296183]; TACC3 [HINT, IntAct; PMID 33961781, 27107012]; TEAD4 [HuRI, IntAct; PMID 21516116, 31515488, 32296183]; TEX14 [ELM, HINT, IntAct, LMPID, Lit-BM-17; PMID 20176808, 26392564, 32707033]; TFG [HuRI, IntAct; PMID 25416956, 32296183]; TSG101 [ELM, HINT, HPRD, HuRI, IntAct, LMPID, Lit-BM-17, SPIKE; PMID 17853893, 18948538, 20176808, 17556548, 30217970, 33961781, 35271311, 16189514, 19549727, 25416956, 27107012, 32296183]; VPS37C [HINT, HPRD, HuRI, IntAct, Lit-BM-17, SPIKE; PMID 17853893, 25416956, 32296183]; VPS37D [HPRD, SPIKE; PMID 17853893]; WASHC3 [HuRI, IntAct; PMID 25416956, 31515488, 32296183]

Intercellular roles and location: intracellular